3'-O-Methyltricetin (cpd20986) in ModelSEED biochemistry

formula C16H11O7, charge -1, mass 316.0; SMILES COc1cc(-c2cc(=O)c3c(O)cc([O-])cc3o2)cc(O)c1O; InChIKey UGPOBASOHYMNAK-UHFFFAOYSA-M

Synonyms: 2-(3,4-dihydroxy-5-methoxyphenyl)-5-hydroxy-4-oxo-4H-chromen-7-olate; Selagin; Tricetin 3'-methyl ether; selgin

KEGG C19739; MetaCyc CPD-12571; ChEBI 60014

Formed in:
- S-Adenosyl-L-methionine + Tricetin <=> S-Adenosyl-homocysteine + H+ + 3'-O-Methyltricetin (rxn16454, EC 2.1.1.-, 2.1.1.169)
- O2 + Chrysoeriol + Reduced flavin <=> H2O + H+ + Flavin + 3'-O-Methyltricetin (rxn46074)
Consumed in:
- S-Adenosyl-L-methionine + 3'-O-Methyltricetin <=> S-Adenosyl-homocysteine + H+ + Tricin (rxn16455, EC 2.1.1.-, 2.1.1.169)